A compound

[Properties]
Formula: C8H11N2O4
Exact mass: 199.0719
Mol weight: 199.18

[Reactions]
O-Acetyl-L-serine + 3,4-Dihydroxypyridine + H+ <=> this compound + Acetate (R04091, EC 2.5.1.52)

Name of this compound: 3-(3,4-Dihydroxypyridin-1-yl)-L-alanine
KEGG compound C04446

[Cross-references]
PubChem: 7075
ChEBI: 17993
J-GLOBAL: J2.751.149J
